# pdhR regulon

Organism: Escherichia coli str. K-12 substr. MG1655
Source: Abasy Atlas

Activated targets (5):
- fecD (b4288), ferric dicitrate ABC transporter - membrane subunit: strong evidence
- fecE (b4287), ferric dicitrate ABC transporter - ATP binding subunit: strong evidence
- fecB (b4290), ferric dicitrate ABC transporter - periplasmic binding protein: strong evidence
- fecC (b4289), ferric dicitrate ABC transporter - membrane subunit: strong evidence
- fecA (b4291), ferric citrate outer membrane porin FecA: strong evidence

Repressed targets (36):
- ftsL (b0083), essential cell division protein FtsL: strong evidence
- pdhR (b0113), PdhR DNA-binding transcriptional dual regulator: strong evidence
- aceF (b0115), AceF: strong evidence
- hha (b0460), haemolysin expression modulating protein: strong evidence
- aceE (b0114), subunit of E1p component of pyruvate dehydrogenase complex: strong evidence
- cyoA (b0432), cytochrome bo terminal oxidase subunit II: strong evidence
- cyoC (b0430), cytochrome bo terminal oxidase subunit III: strong evidence
- cyoB (b0431), cytochrome bo terminal oxidase subunit I: strong evidence
- cyoE (b0428), heme O synthase: strong evidence
- cyoD (b0429), cytochrome bo terminal oxidase subunit IV: strong evidence
- ddlB (b0092), D-alanine-D-alanine ligase B: strong evidence
- mraZ (b0081), MraZ DNA-binding transcriptional repressor: strong evidence
- mraY (b0087), phospho-N-acetylmuramoyl-pentapeptide transferase: strong evidence
- murC (b0091), UDP-N-acetylmuramate-alanine ligase: strong evidence
- murD (b0088), UDP-N-acetylmuramoyl-L-alanine:D-glutamate ligase: strong evidence
- murE (b0085), UDP-N-acetylmuramoylalanyl-D-glutamate 2,6-diaminopimelate ligase: strong evidence
- murF (b0086), D-alanyl-D-alanine-adding enzyme: strong evidence
- murG (b0090), N-acetylglucosaminyl transferase: strong evidence
- rsmH (b0082), 16S rRNA m4C1402 methyltransferase: strong evidence
- tomB (b0461), protein that modulates Hha toxicity: strong evidence
- ndh (b1109), NADH:ubiquinone oxidoreductase II: strong evidence
- glcG (b2977), conserved protein: strong evidence
- ftsA (b0094), essential cell division protein FtsA: strong evidence
- hemL (b0154), glutamate-1-semialdehyde aminotransferase: strong evidence
- grcA (b2579), stress-induced alternate pyruvate formate-lyase subunit: strong evidence
- lpxC (b0096), UDP-3-O-acyl-N-acetylglucosamine deacetylase: strong evidence
- ftsI (b0084), essential cell division protein FtsI; penicillin-binding protein 3: strong evidence
- ftsZ (b0095), essential cell division protein FtsZ: strong evidence
- ftsW (b0089), essential cell division protein FtsW; lipid II flippase: strong evidence
- ftsQ (b0093), essential cell division protein FtsQ: strong evidence
- glcD (b2979), glycolate oxidase, predicted FAD-linked subunit: strong evidence
- glcE (b4468), glycolate oxidase, predicted FAD-binding subunit: strong evidence
- glcF (b4467), glycolate oxidase, predicted iron-sulfur subunit: strong evidence
- lpd (b0116), E3 monomer: strong evidence
- glcA (b2975), glycolate / lactate:H+ symporter: strong evidence
- glcB (b2976), malate synthase G: strong evidence

Regulator gene: b0113, DNA-binding transcriptional dual regulator PdhR
